WNT10B: pathway-derived functional interactions
Reactome functional interaction network. Organism: Homo sapiens.

WNT10B acts on [catalysis] CTNNB1, DVL1, DVL2, DVL3.
WNT10B acts on and is inhibited (-) by [activation, inhibition, same complex, shared input] FZD1, FZD3.
WNT10B inhibits (-) and is acted on by [activation, inhibition] CCNC, CDK19, CDK8, CREBBP, EBF1, EP300, FAM120B, HELZ2, MED1, MED10, MED11, MED12, MED13, MED13L, MED14, MED15, MED16, MED17, MED18, MED19, MED20, MED21, MED22, MED23, MED24, MED25, MED26, MED27, MED28, MED29, MED30, MED31, MED4, MED6, MED7, MED8, MED9, NCOA1, NCOA2, NCOA3, PPARG, PPARGC1A, RXRA, THRAP3.
WNT10B is acted on by [expression control] CTBP2, SUZ12.
WNT10B is functionally linked, without direction, to [same complex, shared input] FZD10, FZD2, FZD4, FZD5, FZD6, FZD7, FZD8, FZD9, LRP5, LRP6.
WNT10B is functionally linked, without direction, to [same reaction] TGFB1, TNF.
WNT10B is inhibited by (-) [inhibition] CER1, SFRP4.